Gluconeogenesis (SMP0000128, PW000152)

Organism: Homo sapiens
Category: Metabolite Pathway / Metabolic

Description:
Gluconeogenesis, which is essentially the reverse of glycolysis, results in the sythesis of glucose from non-carbohydrate substrates such as lactate, glycerol, and glucogenic amino acids. In animals, gluconeogenesis occurs primarily in the liver, and in the renal cortex to a lesser extent. This process occurs during periods of fasting or intense exercise. Gluconeogenesis is often associated with ketosis. Several non-carbohydrate carbon substrates can enter the gluconeogenesis pathway. One common substrate is lactic acid, formed during anaerobic respiration in skeletal muscle. Lactate may also come from red blood cells, which obtain energy solely from glycolysis as they have no membrane-bound organelles for aerobic respiration. Lactate is transported to the liver to be converted into pyruvate in the Cori cycle by lactate dehydrogenase. Pyruvate can then be used to generate glucose via gluconeogenesis. Many other compounds can also function as substrates for gluconeogenesis such as citric acid cycle intermediates (through conversion to oxaloacetate), amino acids other than lysine or leucine, and glycerol .

Reactions and transport:
1. Transport: Phosphate [Endoplasmic Reticulum] => Phosphate [Cytosol]
2. Transport: Malic acid [Mitochondrial Matrix] + Oxoglutaric acid [Mitochondrial Intermembrane Space] => Malic acid [Mitochondrial Intermembrane Space] + Oxoglutaric acid [Mitochondrial Matrix]; transporter: Mitochondrial 2-oxoglutarate/malate carrier protein (SLC25A11)
3. NAD [Mitochondrion] + Malic acid [Mitochondrion] <=> Oxalacetic acid [Cytosol] + Hydrogen Ion [Cytosol] + NADH [Cytosol]; catalyst: Malate dehydrogenase, mitochondrial (MDH2) in Cytosol; EC 1.1.1.37
4. Oxalacetic acid + Guanosine triphosphate <=> Guanosine diphosphate + Carbon dioxide + Phosphoenolpyruvic acid; catalyst: Phosphoenolpyruvate carboxykinase, cytosolic [GTP] (PCK1); EC 4.1.1.32; in Cytosol
5. Transport: Phosphoenolpyruvic acid [Cytosol] => Phosphoenolpyruvic acid [Mitochondrial Matrix]
6. α-D-Glucose <=> β-D-Glucose; catalyst: Aldose 1-epimerase (GALM); EC 5.1.3.3; in Cytosol
7. Adenosine triphosphate + β-D-Glucose => Adenosine diphosphate + β-D-Glucose 6-phosphate; catalyst: Hexokinase-2 (HK2); EC 2.7.1.1; in Cytosol
8. β-D-Glucose 6-phosphate <=> Fructose 6-phosphate; catalyst: Glucose-6-phosphate isomerase (GPI); EC 5.3.1.9; in Cytosol
9. Fructose 6-phosphate <=> Glucose 6-phosphate; catalyst: Glucose-6-phosphate isomerase (GPI); EC 5.3.1.9; in Cytosol
10. Transport: Glucose 6-phosphate [Cytosol] => Glucose 6-phosphate [Endoplasmic Reticulum]; transporter: Glucose-6-phosphate translocase (SLC37A4)
11. Glucose 6-phosphate + Water <=> Phosphate + D-Glucose; catalyst: Glucose-6-phosphatase (G6PC1); EC 3.1.3.9; in Cytosol
12. Transport: D-Glucose [Cytosol] => D-Glucose; transporter: Solute carrier family 2, facilitated glucose transporter member 2 (SLC2A2)
13. Glucose 1-phosphate + Water => Phosphate + D-Glucose; catalyst: Glucose-6-phosphatase (G6PC1); EC 3.1.3.9; in Cytosol
14. Fructose 1,6-bisphosphate + Water => Phosphate + Fructose 6-phosphate; catalyst: Fructose-1,6-bisphosphatase 1 (FBP1); EC 3.1.3.11; in Cytosol
15. Fructose 1,6-bisphosphate <=> Dihydroxyacetone phosphate + D-Glyceraldehyde 3-phosphate; catalyst: Fructose-bisphosphate aldolase A (ALDOA); EC 4.1.2.13; in Cytosol
16. NAD + Phosphoric acid + D-Glyceraldehyde 3-phosphate <=> NADH + Glyceric acid 1,3-biphosphate; catalyst: Glyceraldehyde-3-phosphate dehydrogenase (GAPDH); in Cytosol
17. Glyceric acid 1,3-biphosphate <=> 2,3-Diphosphoglyceric acid; catalyst: Bisphosphoglycerate mutase (BPGM); in Cytosol
18. 2,3-Diphosphoglyceric acid + Water <=> Phosphate + 3-Phosphoglyceric acid; catalyst: Phosphoglycerate mutase 1 (PGAM1); in Cytosol
19. 3-Phosphoglyceric acid <=> 2-Phospho-D-glyceric acid; catalyst: Phosphoglycerate mutase 2 (PGAM2); in Cytosol
20. 2-Phospho-D-glyceric acid <=> Phosphoenolpyruvic acid + Water; catalyst: Alpha-enolase (ENO1); EC 4.2.1.11; in Cytosol
21. Adenosine triphosphate + 3-Phosphoglyceric acid => Adenosine diphosphate + Glyceric acid 1,3-biphosphate; catalyst: Pantothenate kinase 1 (PANK1); EC 2.7.1.33; in Cytosol
22. 2,3-Diphosphoglyceric acid + Water <=> Phosphate + 3-Phosphoglyceric acid; catalyst: Bisphosphoglycerate mutase (BPGM); in Cytosol
23. Dihydroxyacetone phosphate <=> D-Glyceraldehyde 3-phosphate; catalyst: Triosephosphate isomerase (TPI1); EC 5.3.1.1; in Cytosol
24. Glucose 1-phosphate <=> Glucose 6-phosphate; catalyst: Phosphoglucomutase-1 (PGM1); EC 5.4.2.2; in Cytosol
25. NAD + L-Lactic acid <=> Pyruvic acid + Hydrogen Ion + NADH; catalyst: L-lactate dehydrogenase A chain (LDHA); EC 1.1.1.27; in Cytosol
26. Transport: Pyruvic acid [Cytosol] => Pyruvic acid [Mitochondrial Matrix]; transporter: Mitochondrial pyruvate carrier 1 (MPC1)
27. Adenosine triphosphate + Hydrogen carbonate + Pyruvic acid => Adenosine diphosphate + Phosphate + Oxalacetic acid; catalyst: Pyruvate carboxylase, mitochondrial (PC); EC 6.4.1.1; in Mitochondrion
28. Adenosine triphosphate + α-D-Glucose => Glucose 6-phosphate + Adenosine diphosphate; catalyst: Hexokinase-2 (HK2); EC 2.7.1.1; in Cytosol

Linked pathways:
Thiamine Metabolism (SMP0000076) via D-Glyceraldehyde 3-phosphate, Phosphoenolpyruvic acid; Pentose Phosphate Pathway (SMP0000031) via D-Glucose, D-Glyceraldehyde 3-phosphate; Glycerolipid Metabolism (SMP0000039) via D-Glyceraldehyde 3-phosphate, 3-Phosphoglyceric acid; Galactose Metabolism (SMP0000043) via D-Glucose, D-Glyceraldehyde 3-phosphate; Alanine Metabolism (SMP0000055) via Pyruvic acid; Starch and Sucrose Metabolism (SMP0000058) via Glucose 1-phosphate; Aspartate Metabolism (SMP0000067) via Pyruvic acid; Fructose and Mannose Degradation (SMP0000064) via D-Glyceraldehyde 3-phosphate, Fructose 6-phosphate; Pyruvate Metabolism (SMP0000060) via Pyruvic acid; Phenylalanine and Tyrosine Metabolism (SMP0000008) via Phosphoenolpyruvic acid; Tyrosine Metabolism (SMP0000006) via Pyruvic acid; Nucleotide Sugars Metabolism (SMP0000010) via Glucose 1-phosphate; Propanoate Metabolism (SMP0000016) via L-Lactic acid; Pantothenate and CoA Biosynthesis (SMP0000027) via Pyruvic acid

Proteins:
Mitochondrial pyruvate carrier 1 (MPC1, Q9Y5U8); Phosphoglycerate mutase 2 (PGAM2, P15259); Phosphoglycerate mutase 1 (PGAM1, P18669); Bisphosphoglycerate mutase (BPGM, P07738); Glucose-6-phosphatase (G6PC1, P35575); Pyruvate carboxylase, mitochondrial (PC, P11498); Hexokinase-2 (HK2, P52789); Fructose-1,6-bisphosphatase 1 (FBP1, P09467); Glucose-6-phosphate isomerase (GPI, P06744); Glucose-6-phosphate translocase (SLC37A4, O43826); Glyceraldehyde-3-phosphate dehydrogenase (GAPDH, P04406); Aldose 1-epimerase (GALM, Q96C23); Phosphoenolpyruvate carboxykinase, cytosolic [GTP] (PCK1, P35558); Pantothenate kinase 1 (PANK1, Q8TE04); Solute carrier family 2, facilitated glucose transporter member 2 (SLC2A2, P11168); Triosephosphate isomerase (TPI1, P60174); Fructose-bisphosphate aldolase A (ALDOA, P04075); Malate dehydrogenase, mitochondrial (MDH2, P40926); L-lactate dehydrogenase A chain (LDHA, P00338); Alpha-enolase (ENO1, P06733); Phosphoglucomutase-1 (PGM1, P36871); Mitochondrial 2-oxoglutarate/malate carrier protein (SLC25A11, Q02978)

Metabolites:
2,3-Diphosphoglyceric acid; 2-Phospho-D-glyceric acid; 3-Phosphoglyceric acid; Adenosine diphosphate; Adenosine triphosphate; Carbon dioxide; D-Glucose; D-Glyceraldehyde 3-phosphate; Dihydroxyacetone phosphate; Fructose 1,6-bisphosphate; Fructose 6-phosphate; Glucose 1-phosphate; Glucose 6-phosphate; Glyceric acid 1,3-biphosphate; Guanosine diphosphate; Guanosine triphosphate; Hydrogen Ion; Hydrogen carbonate; L-Lactic acid; Malic acid; NAD; NADH; Oxalacetic acid; Oxoglutaric acid; Phosphate; Phosphoenolpyruvic acid; Phosphoric acid; Pyruvic acid; Water; α-D-Glucose; β-D-Glucose; β-D-Glucose 6-phosphate

References:
PMID 12754525, PMID 17403374, PMID 15744310, PMID 17609368, PMID 17347648, PMID 18036349, PMID 16679291, PMID 17646210, PMID 30589893, PMID 3399500, PMID 14702039